MNXR183815: (6-4)DNA photolyase

Reaction: two adjacent pyrimidine nucleosides in DNA (MNXM11419) = hn (MNXM162292) + a (6-4) photoproduct (in DNA) (MNXM9431)
Not balanced or not checked.
Compounds:
- two adjacent pyrimidine nucleosides in DNA (MNXM11419; metacycM:DNA-Adjacent-Pyrimidines)
- hn (MNXM162292; keggC:C00205)
- a (6-4) photoproduct (in DNA) (MNXM9431; metacycM:CPD-11657), C18H24N4O18P3, charge -3, SMILES O=C1N=C2CCN1[C@H]1C[C@H](OP(=O)(O)O)[C@@H](COP(=O)(O)O[C@H]3C[C@@H](O[C@@H]3COP(=O)([O-])[O-])N3C(=O)N=C([O-])[C@H](O)[C@H]23)O1
EC numbers: 4.1.99.13 ((6-4)DNA photolyase)

The same reaction in each source database:
- ModelSEED rxn41033: hn + (6-4) photoproduct (in DNA) = DNA-Adjacent-Pyrimidines
